CCDC120 (Homo sapiens): relations recorded in Comparative Toxicogenomics Database
Pathway Commons computed the links between genes from records about chemicals. Many just mean that two genes share a chemical or a treatment in the cited papers.

CCDC120 has its expression controlled by INS [PMID 28628672].
CCDC120 is affected by 2,4-D [PMID 15878651]; 3-isobutyl-1-methyl-7H-xanthine [PMID 28628672]; CGP 52608 [PMID 28238834]; FR900359 [PMID 37730182]; Resveratrol [PMID 23557933]; benzo[a]pyrene [PMID 27901495]; bisphenol F [PMID 28628672]; butanal [PMID 26079696]; caffeine [PMID 35688186]; coumarin [PMID 35688186]; dexamethasone [PMID 28628672]; dicrotophos [PMID 28302478]; ethylparaben [PMID 37690743]; indometacin [PMID 28628672]; leflunomide [PMID 28988120]; paracetamol [PMID 29067470, 33387578]; potassium nitrate [PMID 15878651]; urethane [PMID 28818685].
CCDC120 is in a complex with RORA.